Caption: HEARTS clinical pathway for standardized hypertension treatment and CVD risk management
Paper: HEARTS in the Americas: innovations for improving hypertension and cardiovascular disease risk management in primary care. Pedro Ordunez, et al. Rev Panam Salud Publica. 2022;46:e96. PMC9288223, F2
Pathway figure: HEARTS clinical pathway for standardized hypertension treatment and CVD risk management
